Pathway figure: Equilibrium between antagonistic signaling pathways determines the number of synapses in Drosophila
Paper: The equilibrium between antagonistic signaling pathways determines the number of synapses in Drosophila. Sheila Jordán-Álvarez, et al. PLoS One. 2017;12(9):e0184238. PMC5593197, Fig 6
Candidate Homo sapiens genes, from OCR of the figure and alias matching: RALA, JUN, SMAD4, SMAD1

Caption: The pro-synaptogenesis pathway is shown in green while the anti-synaptogenesis one is shown in red. Arrows indicate activation and blunt lines indicate repression. Full lines correspond to interactions tested in this study and dotted lines refer to studies in other cellular contexts. The factor Yki was not included in this study and it is shown to illustrate interactions reported with the anti-synaptogenesis factors tested here. The vertebrate orthologues are shown between parentheses.
